EC 1.14.14.36: tyrosine N-monooxygenase (BRENDA)
Reaction: L-tyrosine + 2 O2 + 2 [reduced NADPH-hemoprotein reductase] = (E)-[4-hydroxyphenylacetaldehyde oxime] + 2 [oxidized NADPH-hemoprotein reductase] + CO2 + 3 H2O
Class: Oxidoreductases > Acting on paired donors, with incorporation or reduction of molecular oxygen > With reduced flavin or flavoprotein as one donor, and incorporation of one atom of oxygen into the other donor
Synonyms: CYP79, CYP79A1, cytochrome P-450tyr, cytochrome P450 CYP79E1, cytochrome P450 CYP79E2, Cytochrome P450Tyr, EC 1.14.13.41, P450Tyr, tyrosine N-hydroxylase, Tyrosine N-monooxygenase
KEGG pathways: Biosynthesis of secondary metabolites; Cyanoamino acid metabolism
MetaCyc pathways: dhurrin biosynthesis; glucosinolate biosynthesis from tyrosine; taxiphyllin biosynthesis

McFarlane, I.J.; Lees, E.M Conn, E.E.: The in vitro biosynthesis of dhurrin, the cyanogenic glycoside of Sorghum bicolor (1975), J. Biol. Chem., 250, 4708-4713.
Organisms: Sorghum bicolor
Substrates and products: L-tyrosine + 2 O2 + 2 [reduced NADPH-hemoprotein reductase] -> (E)-[4-hydroxyphenylacetaldehyde oxime] + 2 [oxidized NADPH-hemoprotein reductase] + CO2 + 3 H2O
Function: physiological function (a microsomal fraction from seedlings of Sorghum bicolor catalyzes the conversion of L-tyrosine to 4-hydroxymandelonitrile via 4-hydroxyphenylacetaldoxime)
Localisation: microsome
Source tissue: seedling

Halkier, B.A.; Moller, B.L.; J. Biol. Chem. 265, 21114-21121 (1990) The biosynthesis of cyanogenic glucosides in higher plants. Identification of three hydroxylation steps in the biosynthesis of dhurrin in Sorghum bicolor (L.) Moench and the involvement of 1-ACI-nitro-2-(p-hydroxyphenyl)ethane as an intermediate
Organisms: Sorghum bicolor
Protein: CYP79A1 (Q43135)
Natural substrates and products: L-tyrosine + O2 + [reduced NADPH-hemoprotein reductase] -> N-hydroxy-L-tyrosine + [oxidized NADPH-hemoprotein reductase] + H2O (enzyme in biosynthesis of cyanogenic glucosides)
Substrates and products: 1-nitro-2-(4-hydroxyphenyl)ethane + O2 + [reduced NADPH-hemoprotein reductase] -> N,N-dihydroxy-L-tyrosine + [oxidized NADPH-hemoprotein reductase] + H2O (involvement of 1-nitro-2-(4-hydroxyphenyl)ethane or more likely its aci-nitro tautomer as an intermediate between N-hydroxytyrosine and 4-hydroxyphenylacetaldehyde oxime); L-tyrosine + O2 + [reduced NADPH-hemoprotein reductase] -> N-hydroxy-L-tyrosine + [oxidized NADPH-hemoprotein reductase] + H2O; N,N-dihydroxy-L-tyrosine -> (E)-[4-hydroxyphenylacetaldehyde oxime] + CO2 + H2O; N-hydroxy-L-tyrosine + O2 + [reduced NADPH-hemoprotein reductase] -> N,N-dihydroxy-L-tyrosine + [oxidized NADPH-hemoprotein reductase] + H2O (involvement of 1-nitro-2-(4-hydroxyphenyl)ethane or more likely its aci-nitro tautomer as an intermediate between N-hydroxytyrosine and 4-hydroxyphenylacetaldehyde oxime)
Cofactors: heme (a heme-thiolate protein); NADPH
KM: 0.05 mM for 1-nitro-2-(4-hydroxyphenyl)ethane (pH 7.9, 30°C)
Source tissue: seedling
Thermal stability: 10-40 °C
Names used: CYP79A1

Libbesen, O.; Koch, B.; Halkier, B.A.; Moller, B.L. Isolation of the heme-thiolate enzyme chytochrome P-450tyr, which catalyzes the committed step in the biosynthesis of the cyanogenic glucoside dhurrin in Sorghum bicolor (L.) Moench (1994), Proc. Natl. Acad. Sci. USA, 91, 9740-9744.
Organisms: Sorghum bicolor
Substrates and products: L-tyrosine + O2 + [reduced NADPH-hemoprotein reductase] -> N-hydroxy-L-tyrosine + [oxidized NADPH-hemoprotein reductase] + H2O (high substrate specificity)
Localisation: microsome
Molecular weight: 57000 Da (SDS-PAGE)
pH stability: 7-9.5
Purification: combined use of Renex 690, CHAPS and RTX-100 is optimal for maximal recovery and avoidance of conversion into cytochrome P-420

Koch, B.M.; Sibbesen, O.; Halkier B.A.; Svendsen, I.; M๖ller B.L. The primary sequence of cytochrome P450tyr, the multifunctional N-hydroxylase catalyzing the conversion of L-tyrosine to p-hydroxyphenylacetaldehyde oxime in the biosynthesis of the cyanogenic glucoside dhurrin in Sorghum bicolor (L.) Moench (1995), Arch. Biochem. Biophys., 323, 177-186.
Organisms: Sorghum bicolor
Protein: CYP79A1 (Q43135)
Natural substrates and products: L-tyrosine + O2 + [reduced NADPH-hemoprotein reductase] -> N-hydroxy-L-tyrosine + [oxidized NADPH-hemoprotein reductase] + H2O (enzyme in biosynthesis of cyanogenic glucosides)
Substrates and products: L-tyrosine + O2 + [reduced NADPH-hemoprotein reductase] -> N-hydroxy-L-tyrosine + [oxidized NADPH-hemoprotein reductase] + H2O
Post-translational modification: no modification (no posttranslational modifications at the N- and C-terminal ends except for the N-terminal methionine removal)
Molecular weight: 61760 Da (calculated from amino acid sequence); 61890 Da (calculated from DNA sequence)
Cloning: full length clone

Halkier, B.A.; Nielsen, H.L.; Koch, B.; Moller B.L. Purification and characterization of recombinant cytochrome P450tyr expressed at high levels in Escherichia coli (1995), Arch. Biochem. Biophys., 322, 369-377.
Organisms: Sorghum bicolor
Natural substrates and products: L-tyrosine + O2 + [reduced NADPH-hemoprotein reductase] -> N-hydroxy-L-tyrosine + [oxidized NADPH-hemoprotein reductase] + H2O (enzyme in biosynthesis of cyanogenic glucosides)
Substrates and products: L-tyrosine + 2 O2 + 2 [reduced NADPH-hemoprotein reductase] -> (E)-[4-hydroxyphenylacetaldehyde oxime] + 2 [oxidized NADPH-hemoprotein reductase] + CO2 + 3 H2O; L-tyrosine + 2 O2 + 2 [reduced NADPH-hemoprotein reductase] -> (E)-[4-hydroxyphenylacetaldehyde oxime] + 2 [oxidized NADPH-hemoprotein reductase] + CO2 + 3 H2O (overall reaction, P450Tyr is a multifunctional tyrosine N-hydroxylase catalyzing the double N-hydroxylation of L-tyrosine to N,N-dihydroxy-L-tyrosine which dehydrates and decarboxylates to 4-hydroxyphenylacetaldoxime); P450Tyr does not metabolize L-phenylalanine; N-hydroxy-L-tyrosine + 2 O2 + 2 [reduced NADPH-hemoprotein reductase] -> N,N-dihydroxy-L-tyrosine + [oxidized NADPH-hemoprotein reductase] + H2O
Cofactors: NADPH
Activators (+): glutathione (at 3 mM, activation rate differs between experiments); glutathione (3 mM glutathione stimulates activity of the reconstituted enzyme)
KM: 0.22 mM for L-tyrosine (in reconstitution experiments using Sorghum bicolor); 0.22 mM for L-tyrosine (recombinant enzyme, in 50 mM Tricine, pH 7.9, a 30°C)
kcat: 0.82 s-1 for L-tyrosine (in reconstitution experiments using Sorghum bicolor); 0.82 s-1 for L-tyrosine (purified recombinant enzyme, in 50 mM Tricine, pH 7.9, a 30°C); 5.83 s-1 for L-tyrosine (in E. coli membranes); 5.83 s-1 for L-tyrosine (unpurified recombinant enzyme in Escherichia coli membranes, in 50 mM Tricine, pH 7.9, a 30°C)
Specific activity: 0.0233 µmol/min/mg; 49.2 µmol/min/mg
Localisation: membrane; microsome
Variants: mutant 1: first codons of Escherichia coli mRNA are enriched for A's and T's, second codon is changed into GCT, first 8 codons of P450 sequence are replaced with the N-terminal sequence of bovine P45017alpha, mutant 2: deletion of 14 amino acids, mutant 3: deletion of 25 amino acids, mutant 4: deletion of 75 amino acids
Molecular weight: 61700 Da (SDS-PAGE); 61700 Da (calculated from amino acid sequence)
Cloning: expressed in Escherichia coli JM109 cells; various N-terminal modifications
Purification: DEAE-Speharose column chromatography and Reactive Red-120 agarose column chromatography; homogeneity
Names used: CYP79; Cytochrome P450Tyr; P450Tyr; tyrosine N-hydroxylase

Kahn, R.A.; Fahrendorf, T.; Halkier, B.A.; Moller, B.L. Substrate specificity of the cytochrome P450 enzymes CYP79A1 and CYP71E1 involved in the biosynthesis of the cyanogenic glucoside dhurrin in Sorghum bicolor (L.) Moench (1999), Arch. Biochem. Biophys., 363, 9-18.
Organisms: Sorghum bicolor
Protein: CYP79A1 (Q43135)
Natural substrates and products: L-tyrosine + O2 + [reduced NADPH-hemoprotein reductase] -> N-hydroxy-L-tyrosine + [oxidized NADPH-hemoprotein reductase] + H2O (enzyme in biosynthesis of cyanogenic glucosides)
Substrates and products: L-tyrosine + 2 O2 + 2 [reduced NADPH-hemoprotein reductase] -> (E)-[4-hydroxyphenylacetaldehyde oxime] + 2 [oxidized NADPH-hemoprotein reductase] + CO2 + 3 H2O (product: overall reaction. NADPH is a much better cofactor for NADPH-hemoprotein reductase than NADH although NADH does support the entire catalytic cycle); L-tyrosine + 2 O2 + 2 [reduced NADPH-hemoprotein reductase] -> (E)-[4-hydroxyphenylacetaldehyde oxime] + 2 [oxidized NADPH-hemoprotein reductase] + CO2 + 3 H2O (intermediate products: N-hydroxytyrosine, N,N-dihydroxytyrosine, (E)-p-hydroxyphenylacetaldoxime); L-tyrosine + O2 + NADH + H+ <=> N-hydroxy-L-tyrosine + NAD+ + H2O; L-tyrosine + O2 + NADPH + H+ <=> N-hydroxy-L-tyrosine + NADP+ + H2O; CYP79A1 has a very high substrate specificity, tyrosine being the only substrate found. Analogs 1-nitro-2-p-(hydroxyphenyl)ethane, N-hydroxytyrosine and phenylalanine are able to bind to the enzyme, without being metabolized
Cofactors: NADPH (better cofactor than NADH)
KM: 0.013 mM for NADPH; 0.3 mM for NADH
Localisation: microsome
Source tissue: seedling
Stability: fairly stable

Bak, S.; Nielsen, H.L.; Halkier, B.A. The presence of CYP79 homologues in glucosinolate-producing plants shows evolutionary conservation of the enzymes in the conversion of amino acid to aldoxime in the biosynthesis of cyanogenic clucosides and glucosinolates (1998), Plant Mol. Biol., 38, 725-734.
Organisms: Sinapis alba
Cofactors: heme heme binding domain

Busk, P.K.; Moller, B.L. Dhurrin synthesis in sorghum is regulated at the transcriptional level and induced by nitrogen fertilization in older plants (2002), Plant Physiol., 129, 1222-1231.
Organisms: Sorghum bicolor
Protein: CYP79A1 (Q43135)
Function: physiological function (at all stages, the content of dhurrin correlates well with the activity of the two biosynthetic enzymes, CYP79A1 and CYP71E1, and with the protein and mRNA level for the two enzymes. During development, the activity of tyrosine N-monooxygenase CYP79A1 is lower than the activity of 4-hydroxyphenylacetaldehyde oxime monooxygenase CYP71E1, suggesting that CYP79A1 catalyzes the rate-limiting step in dhurrin synthesis)
Source tissue: leaf (the site of dhurrin synthesis shifts from leaves to stem during plant development. At all stages, the content of dhurrin correlates well with the activity of the two biosynthetic enzymes, CYP79A1 and CYP71E1, and with the protein and mRNA level for the two enzymes); stem (the site of dhurrin synthesis shifts from leaves to stem during plant development. At all stages, the content of dhurrin correlates well with the activity of the two biosynthetic enzymes, CYP79A1 and CYP71E1, and with the protein and mRNA level for the two enzymes)

Kristensen, C.; Morant, M.; Olsen, C.E.; Ekstrom, C.T.; Galbraith, D.W.; Moller, B.L.; Bak, S. Metabolic engineering of dhurrin in transgenic Arabidopsis plants with marginal inadvertent effects on the metabolome and transcriptome (2005), Proc. Natl. Acad. Sci. USA, 102, 1779-1784.
Organisms: Sorghum bicolor
Protein: CYP79A1 (Q43135)
Application: agriculture (transgenic Arabidopsis thaliana plants expressing CYP79A1, CYP71E1, and UGT85B1 from Sorghum bicolor, i.e. the entire biosynthetic pathway for the tyrosine-derived cyanogenic glucoside dhurrin, accumulate 4% dry-weight dhurrin with marginal inadvertent effects on plant morphology, free amino acid pools, transcriptome, and metabolome. Plants expressing only CYP79A1 accumulate 3% dry weight of the tyrosine-derived glucosinolate, 4-hydroxybenzylglucosinolate with no morphological pleitropic effects. Insertion of CYP79A1 plus CYP71E1 results in stunted plants, transcriptome alterations, accumulation of numerous glucosides derived from detoxification of intermediates in the dhurrin pathway, and in loss of the brassicaceae-specific UV protectants sinapoyl glucose and sinapoyl malate and kaempferol glucosides. The accumulation of glucosides in the plants expressing CYP79A1 and CYP71E1 is not accompanied by induction of glycosyltransferases)
Names used: CYP79A1

Gnanasekaran, T.; Karcher, D.; Nielsen, A.Z.; Martens, H.J.; Ruf, S.; Kroop, X.; Olsen, C.E.; Motawie, M.S.; Pribil, M.; M?ller, B.L.; Bock, R.; Jensen, P.E. Transfer of the cytochrome P450-dependent dhurrin pathway from Sorghum bicolor into Nicotiana tabacum chloroplasts for light-driven synthesis (2016), J. Exp. Bot., 67, 2495-2506.
Organisms: Sorghum bicolor
Protein: CYP79A1 (Q43135)
Application: biotechnology (engineering of the dhurrin pathway from Sorghum bicolor into the chloroplasts of Nicotiana tabacum. The entire pathway can be introduced into the chloroplast by integrating membrane-bound cytochrome P450 enzymes CYP79A1, CYP71E1, and soluble glucosyltransferase UGT85B1 into a neutral site of the Nicotiana tabacum chloroplast genome. The two P450s and the UGT85B1 are functional when expressed in the chloroplasts and convert endogenous tyrosine into dhurrin using electrons derived directly from the photosynthetic electron transport chain, without the need for the presence of an NADPH-dependent P450 oxidoreductase. The dhurrin produced in the engineered plants amounts to 0.10.2% of leaf dry weight compared to 6% in sorghum)

Sibbesen, O.; Koch, B.; Halkier, B.; Moller, B. Cytochrome P-450TYR is a multifunctional heme-thiolate enzyme catalyzing the conversion of L-tyrosine to p-hydroxyphenylacetaldehyde oxime in the biosynthesis of the cyanogenic glucoside dhurrin in Sorghum bicolor (L.) Moench (1995), J. Biol. Chem., 270, 3506-3511.
Organisms: Sorghum bicolor
Protein: CYP79A1 (Q43135)
Substrates and products: L-tyrosine + 2 O2 + 2 [reduced NADPH-hemoprotein reductase] -> (E)-[4-hydroxyphenylacetaldehyde oxime] + 2 [oxidized NADPH-hemoprotein reductase] + CO2 + 3 H2O (product: overall reaction); product of the second N-hydroxylation reaction is N,N-dihydroxytyrosine. N,N-dihydroxytyrosine is dehydrated to 2-nitroso-3-(4-hydroxyphenyl) propionic acid which decarboxylates to p-hydroxyphenylacetaldehyde oxime. The dehydration and decarboxylation reactions may proceed non-enzymatically. The E/Z ratio of the p-hydroxyphenylacetaldehyde oxime produced by reconstituted cytochrome P450Tyr is 69:31. Binding of L-tyrosine or N-hydroxytyrosine mutually excludes binding of the other substrate
KM: 0.14 mM for L-tyrosine (presence of 0.15 mM NaCl, pH 7.9, 25°C); 0.21 mM for L-tyrosine (pH 7.9, 25°C)
kcat: 3.33 s-1 for L-tyrosine (presence of 0.15 mM NaCl, pH 7.9, 25°C); 3.83 s-1 for L-tyrosine (pH 7.9, 25°C)
Localisation: membrane
Renaturation: lipid micelles made from L-alpha-dilauroyl phosphatidylcholine are more than twice as effective in reconstituting cytochrome P-450Tyr activity as compared to other lipids
Names used: CYP79A1; Cytochrome P450Tyr

Clausen, M.; Kannangara, R.M.; Olsen, C.E.; Blomstedt, C.K.; Gleadow, R.M.; Jorgensen, K.; Bak, S.; Motawie, M.S.; Moller, B.L. The bifurcation of the cyanogenic glucoside and glucosinolate biosynthetic pathways (2015), Plant J., 84, 558-573.
Organisms: Sorghum bicolor
Protein: CYP79A1 (Q43135)
Natural substrates and products: L-tyrosine + 2 O2 + 2 [reduced NADPH-hemoprotein reductase] -> (E)-[4-hydroxyphenylacetaldehyde oxime] + 2 [oxidized NADPH-hemoprotein reductase] + CO2 + 3 H2O (product: overall reaction); L-tyrosine + O2 + [reduced NADPH-hemoprotein reductase] -> N-hydroxy-L-tyrosine + [oxidized NADPH-hemoprotein reductase] + H2O; N,N-dihydroxy-L-tyrosine -> (E)-[4-hydroxyphenylacetaldehyde oxime] + CO2 + H2O; N-hydroxy-L-tyrosine + O2 + [reduced NADPH-hemoprotein reductase] -> N,N-dihydroxy-L-tyrosine + [oxidized NADPH-hemoprotein reductase] + H2O
Function: physiological function (the biosynthetic pathway for the cyanogenic glucoside dhurrin in Sorghum involves the sequential production of (E)- and (Z)-4-hydroxyphenylacetaldoxime. Monooxygenae CYP79A1 catalyzes conversion of tyrosine to (E)-4-hydroxyphenylacetaldoxime, whereas monooxygenase CYP71E1 catalyzes conversion of (E)-4-hydroxyphenylacetaldoxime into the corresponding geometrical Z-isomer as required for its dehydration into a nitrile, the next intermediate in cyanogenic glucoside synthesis)
Localisation: membrane
Cloning: expression in Nicotiana tabacum

Kahn, R.A.; Bak, S.; Svendsen, I.; Halkier, B.A.; Moller, B.L. Isolation and reconstitution of cytochrome P450ox and in vitro reconstitution of the entire biosynthetic pathway of the cyanogenic glucoside dhurrin from sorghum (1997), Plant Physiol., 115, 1661-1670.
Organisms: Sorghum bicolor
Protein: CYP79A1 (Q43135)
Application: biotechnology (in vitro reconstitution of the entire dhurrin biosynthetic pathway from tyrosine is accomplished by the insertion of CYP79 (tyrosine N-hydroxylase), P450ox, and NADPH-P450 oxidoreductase in lipid micelles in the presence of uridine diphosphate glucose glucosyltransferase)

Nielsen, J.; Moller, B. Cloning and expression of cytochrome P450 enzymes catalyzing the conversion of tyrosine to p-hydroxyphenylacetaldoxime in the biosynthesis of cyanogenic glucosides in Triglochin maritima (2000), Plant Physiol., 122, 1311-1321.
Organisms: Triglochin maritima
Protein: CYP79E2 (Q9M7B9), CYP79E1 (Q9M7C0)
Substrates and products: L-tyrosine + 2 O2 + 2 [reduced NADPH-hemoprotein reductase] -> (E)-[4-hydroxyphenylacetaldehyde oxime] + 2 [oxidized NADPH-hemoprotein reductase] + CO2 + 3 H2O; no substrate: L-3,4-Dihydroxyphenyl-alanine, i.e. DOPA
Function: physiological function (multifunctional N-hydroxylase catalyzing the conversion of tyrosine to 4-hydroxyphenylacetaldoxime in the biosynthesis of the two cyanogenic glucosides taxiphyllin and triglochinin in Triglochin maritima); physiological function (multifunctional N-hydroxylase catalyzing the conversion of tyrosine to 4-hydroxyphenylacetaldoxime in the biosynthesis of the two cyanogenic glucosides taxiphyllin and triglochinin in Triglochin maritima. When CYP79E1 is reconstituted with CYP71E1 and NADPH-cytochrome P450 oxidoreductase from Sorghum bicolor, efficient conversion of tyrosine to p-hydroxymandelonitrile is observed)
Cloning: expression in Escherichia coli
Names used: cytochrome P450 CYP79E1; cytochrome P450 CYP79E2

Bak, S.; Olsen, C.E.; Halkier, B.A.; Moller, B.L. Transgenic tobacco and Arabidopsis plants expressing the two multifunctional sorghum cytochrome P450 enzymes, CYP79A1 and CYP71E1, are cyanogenic and accumulate metabolites derived from intermediates in Dhurrin biosynthesis (2000), Plant Physiol., 123, 1437-1448.
Organisms: Sorghum bicolor
Protein: CYP79A1 (Q43135)
Application: agriculture (simultaneous expression of the two multifunctional Sorghum cytochrome P450 enzymes CYP79A1 and CYP71E1 in tobacco (Nicotiana tabacum) and Arabidopsis leads to cyanogenic plants. In transgenic plants expressing CYP79A1 as well as CYP71E1, the activity of CYP79A1 is higher than that of CYP71E1, resulting in the accumulation of several 4-hydroxyphenylacetaldoxime-derived products in the addition to those derived from 4-hydroxymandelonitrile. Transgenic tobacco and Arabidopsis plants expressing only CYP79A1 accumulate the same 4-hydroxyphenylacetaldoxime-derived products as transgenic plants expressing both sorghum cytochrome P450 enzymes. The transgenic CYP79A1 Arabidopsis plants accumulate large amounts of 4-hydroxybenzyl glucosinolate)

Bavishi, K.; Laursen, T.; Martinez, K.; Moller, B.; Della Pia, E. Application of nanodisc technology for direct electrochemical investigation of plant cytochrome P450s and their NADPH P450 oxidoreductase (2016), Sci. Rep., 6, 29459.
Organisms: Sorghum bicolor
Protein: CYP79A1 (Q43135)
Function: physiological function (full length CYP79A1, CYP71E1 and NADPH P450 oxidoreductase of the dhurrin pathway are reconstituted individually in nanoscale lipid patches, nanodiscs, and directly immobilized on unmodified gold electrodes. Cyclic voltammograms of CYP79A1 and CYP71E1 reveal reversible redox peaks with average midpoint potentials of 80 mV and 72 mV vs. Ag/AgCl, respectively. NADPH P450 oxidoreductase yields two pairs of redox peaks with midpoint potentials of 90 mV and -300 mV, respectively. The average heterogeneous electron transfer rate constant is calculated to be 1.5 per s)
Application: analysis (direct electrochemical investigation of plant cytochrome P450s by nanodisc technology. Full length CYP79A1, CYP71E1 and NADPH P450 oxidoreductase of the dhurrin pathway are reconstituted individually in nanoscale lipid patches, nanodiscs, and directly immobilized on unmodified gold electrodes. Cyclic voltammograms of CYP79A1 and CYP71E1 reveal reversible redox peaks with average midpoint potentials of 80 mV and 72 mV vs. Ag/AgCl, respectively. NADPH P450 oxidoreductase yields two pairs of redox peaks with midpoint potentials of 90 mV and ?300 mV, respectively. The average heterogeneous electron transfer rate constant is calculated to be 1.5 per s)